Pathway figure: Probiotics modulate key signaling pathways in intestinal epithelial cells
Paper: Probiotics-host communication. Carissa M Thomas, et al. Gut Microbes. 2010 May-Jun;1(3):148-163. PMC2909492, F2
Candidate Homo sapiens genes, from OCR of the figure and alias matching: AIMP2, MAPK8, MAPK9, MAPK10, MAPK1, MAPK3, MAPK11, MAPK12, MAPK13, MAPK14, CRK, GRAP2, AHSA1, POLDIP2, IRAK1, TRAF6, GNG10, GNG11, GNG12, GNG13, GNG2, GNG3, GNG4, GNG5, GNG7, GNG8, GNGT1, GNGT2, RXRA, RXRB, RXRG, PSMA1, PSMA2, PSMA3, PSMA4, PSMA5, PSMA6, PSMA7, PSMA8, PSMB1, PSMB10, PSMB2, PSMB3, PSMB4, PSMB5, PSMB6, PSMB7, PSMB8, PSMB9, PSMC1, PSMC2, PSMC3, PSMC4, PSMC5, PSMC6, PSMD1, PSMD10, PSMD11, PSMD12, PSMD13, PSMD14, PSMD2, PSMD3, PSMD4, PSMD5, PSMD6, PSMD7, PSMD8, PSMD9, PSME1, PSME2, PSME3, PSMF1, SEM1, USP5

Caption: Probiotics modulate key signaling pathways in intestinal epithelial cells. Various probiotics prevent NFκB activation by inhibiting IκBα phosphorylation, ubiquitination, proteasomal degradation, or translocation of NFκB into the nucleus (suppression is indicated by a block sign “??”). Probiotics can also enhance RelA export from the nucleus via PPARγ. Other probiotics increase NFκB activation through enhanced translocation into the nucleus (activation is indicated by an arrow sign “→”). Apoptosis of intestinal epithelial cells can be prevented by probiotic modulation of the PI3K/Akt pathway. Probiotic-induced changes in phosphorylation levels of p38, JNK, and ERK1/2 MAPKs can affect cytokine secretion and apoptosis. ERK, extracellular signal-regulated kinases; IκBα, inhibitor of NFκB α; IKK, IκB kinase; IRAK, interleukin-1 receptor-associated kinase; JNK, c-Jun N-terminal kinase; P, phosphorylation; PPARγ, peroxisome proliferator activated receptor-γ; RXR, retinoid X receptor; TLR, Toll-like receptor; Ub, ubiquitin.
